Endoplasmic Reticulum Stress and Its Role in Homeostasis and Immunity of Central and Peripheral Neurons
Endoplasmic Reticulum Stress and Its Role in Homeostasis and Immunity of Central and Peripheral Neurons. Caroline Perner, et al. Front Immunol. 2022;13:859703. PMC9092946, F1

Cellular stress response mechanism. Depicted are intracellular signaling pathways involved in the stress response against extracellular and intracellular stressors. From top to bottom: Endoplasmic-reticulum-associated protein degradation (ERAD) recognizes misfolded proteins of the endoplasmic reticulum (ER) and induces their ubiquitinylation for protein degradation through the proteasome. Low cytosolic amino acid levels can inhibit the proteasomal degradation through the proteasome and further inhibit cell growth and proliferation. Unfolded or misfolded proteins within the ER activate BiP, a major chaperone in the initiation of the unfolded protein response, that further interacts with (ATF6) and the protein kinase RNA-like endoplasmic reticulum kinase (PERK) to induce the UPR, leading to ATF6f and ATF4 dependent transcriptional modification. In rapidly proliferating cells, MYC dependent transcription enriches the cytosol with mRNAs waiting for proper translation on ribosomes. Protein folding mistakes can be recognized by the inositol-requiring enzyme 1 α (IRE1α), that via splicing of X-box binding protein 1 (XBP1) induces transcriptional modification and thereby lipid and glycose metabolism. The RNase domain of IRE1 mediates the cleavage of multiple RNAs in a process known as regulated IRE1-dependent decay (RIDD) (). c-Jun N-terminal kinase (JNK) activation may be linked to ER stress by IRE1 and autophagy induction after ER stress relies on the IRE1-JNK pathway (). The ER is highly involved in calcium homeostasis by acting as a calcium storage. Ion-pumps like the sarco/endoplasmic reticulum Ca2+-ATPase (SERCA) are actively transporting calcium between the cytosol and ER lumen. High cytosolic calcium concentration can increase the production of reactive oxygen species (ROS) that further are able to promote NLR family pyrin domain containing 3 (NLRP3) inflammasome activation which is usually activated by exogenous pathogens, recognized by their RNA/DNA on pattern recognition receptors (PRR) like Toll-like receptors (TLR) and the involved tissue damage products like ATP that can be recognized by purinergic receptors like P2R. Created with BioRender.com.

Automatic matches of the figure's words to Homo sapiens gene names (unchecked): ATF6, NLRP3, EIF2A, ATF4, IL1B, CAT, GSDMD, MYC, HIF1A, IRF3
